# HSP60 (Heat shock protein HSP 90-alpha, HSP90AA1, UniProt P07900)

Organism: Homo sapiens

## Regulation
acetaldehyde dehydrogenase 2 activates (+) HSP60

## Function
Molecular chaperone that promotes the maturation, structural maintenance and proper regulation of specific target proteins involved for instance in cell cycle control and signal transduction. Undergoes a functional cycle that is linked to its ATPase activity which is essential for its chaperone activity. This cycle probably induces conformational changes in the client proteins, thereby causing their activation. Interacts dynamically with various co-chaperones that modulate its substrate recognition, ATPase cycle and chaperone function (PubMed:11274138, PubMed:15577939, PubMed:15937123, PubMed:27353360, PubMed:29127155). Engages with a range of client protein classes via its interaction with various co-chaperone proteins or complexes, that act as adapters, simultaneously able to interact with the specific client and the central chaperone itself (PubMed:29127155). Recruitment of ATP and co-chaperone followed by client protein forms a functional chaperone. After the completion of the chaperoning process, properly folded client protein and co-chaperone leave HSP90 in an ADP-bound partially open conformation and finally, ADP is released from HSP90 which acquires an open conformation for the next cycle (PubMed:27295069, PubMed:26991466). Apart from its chaperone activity, it also plays a role in the regulation of the transcription machinery. HSP90 and its co-chaperones modulate transcription at least at three different levels (PubMed:25973397). In the first place, they alter the steady-state levels of certain transcription factors in response to various physiological cues(PubMed:25973397). Second, they modulate the activity of certain epigenetic modifiers, such as histone deacetylases or DNA methyl transferases, and thereby respond to the change in the environment (PubMed:25973397). Third, they participate in the eviction of histones from the promoter region of certain genes and thereby turn on gene expression (PubMed:25973397). Binds bacterial lipopolysaccharide (LPS) and mediates LPS-induced inflammatory response, including TNF secretion by monocytes (PubMed:11276205). Antagonizes STUB1-mediated inhibition of TGF-beta signaling via inhibition of STUB1-mediated SMAD3 ubiquitination and degradation (PubMed:24613385).